EC 1.14.14.1: unspecific monooxygenase (BRENDA) (part 5 of 7)

Protein in Frankia inefficax: FraEuI1c_2494 (E3J2L4), FraEuI1c_1415 (E3J531), FraEuI1c_5334 (E3J9F8) [Lau 2019]
Substrates and products in Frankia inefficax: 4-androstene-3,17-dione + [reduced NADPH-hemoprotein reductase] + H+ + O2 -> ? + [oxidized NADPH-hemoprotein reductase] + H2O [Lau 2019]; 4-tert-butylcyclohexyl acetate + [reduced NADPH-hemoprotein reductase] + H+ + O2 -> ? + [oxidized NADPH-hemoprotein reductase] + H2O [Lau 2019]; alpha-ionone + [reduced NADPH-hemoprotein reductase] + H+ + O2 -> ? + [oxidized NADPH-hemoprotein reductase] + H2O [Lau 2019]; alpha-santonin + [reduced NADPH-hemoprotein reductase] + H+ + O2 -> ? + [oxidized NADPH-hemoprotein reductase] + H2O [Lau 2019]; ambroxide + [reduced NADPH-hemoprotein reductase] + H+ + O2 -> ? + [oxidized NADPH-hemoprotein reductase] + H2O [Lau 2019]; androsterone + [reduced NADPH-hemoprotein reductase] + H+ + O2 -> ? + [oxidized NADPH-hemoprotein reductase] + H2O [Lau 2019]; beta-damasone + [reduced NADPH-hemoprotein reductase] + H+ + O2 -> ? + [oxidized NADPH-hemoprotein reductase] + H2O [Lau 2019]; beta-ionol + [reduced NADPH-hemoprotein reductase] + H+ + O2 -> ? + [oxidized NADPH-hemoprotein reductase] + H2O [Lau 2019]; beta-ionone + [reduced NADPH-hemoprotein reductase] + H+ + O2 -> ? + [oxidized NADPH-hemoprotein reductase] + H2O [Lau 2019]; bornyl acetate + [reduced NADPH-hemoprotein reductase] + H+ + O2 -> ? + [oxidized NADPH-hemoprotein reductase] + H2O [Lau 2019]; cholesterol + [reduced NADPH-hemoprotein reductase] + H+ + O2 -> ? + [oxidized NADPH-hemoprotein reductase] + H2O [Lau 2019]; cis-nerolidol + [reduced NADPH-hemoprotein reductase] + H+ + O2 -> ? + [oxidized NADPH-hemoprotein reductase] + H2O [Lau 2019]; dehydroepiandrosterone + [reduced NADPH-hemoprotein reductase] + H+ + O2 -> ? + [oxidized NADPH-hemoprotein reductase] + H2O [Lau 2019]; estrone + [reduced NADPH-hemoprotein reductase] + H+ + O2 -> ? + [oxidized NADPH-hemoprotein reductase] + H2O [Lau 2019]; fenchyl acetate + [reduced NADPH-hemoprotein reductase] + H+ + O2 -> ? + [oxidized NADPH-hemoprotein reductase] + H2O [Lau 2019]; neryl acetate + [reduced NADPH-hemoprotein reductase] + H+ + O2 -> ? + [oxidized NADPH-hemoprotein reductase] + H2O [Lau 2019]; nootkatone + [reduced NADPH-hemoprotein reductase] + H+ + O2 -> ? + [oxidized NADPH-hemoprotein reductase] + H2O [Lau 2019]; pregnenolone + [reduced NADPH-hemoprotein reductase] + H+ + O2 -> ? + [oxidized NADPH-hemoprotein reductase] + H2O [Lau 2019]; progesterone + [reduced NADPH-hemoprotein reductase] + H+ + O2 -> ? + [oxidized NADPH-hemoprotein reductase] + H2O [Lau 2019]; sclareolide + [reduced NADPH-hemoprotein reductase] + H+ + O2 -> ? + [oxidized NADPH-hemoprotein reductase] + H2O [Lau 2019]
Substrates and products in Frankia inefficax: stanolone + [reduced NADPH-hemoprotein reductase] + H+ + O2 -> ? + [oxidized NADPH-hemoprotein reductase] + H2O [Lau 2019]; testosterone + [reduced NADPH-hemoprotein reductase] + H+ + O2 -> ? + [oxidized NADPH-hemoprotein reductase] + H2O [Lau 2019]; tetralin + [reduced NADPH-hemoprotein reductase] + H+ + O2 -> ? + [oxidized NADPH-hemoprotein reductase] + H2O [Lau 2019]; trans-decahydronaphthalene + [reduced NADPH-hemoprotein reductase] + H+ + O2 -> ? + [oxidized NADPH-hemoprotein reductase] + H2O [Lau 2019]
Cofactors in Frankia inefficax: heme [Lau 2019]
Subunits in Frankia inefficax: x * 46470, calculated from sequence [Lau 2019]; x * 47230, calculated from sequence [Lau 2019]; x * 47300, calculated from sequence [Lau 2019]
Names used in Frankia inefficax: CYP1027H1 [Lau 2019]; CYP1074A2 [Lau 2019]; CYP150A20 [Lau 2019]; FraEuI1c_1415 [Lau 2019]; FraEuI1c_2494 [Lau 2019]; FraEuI1c_5334 [Lau 2019]

Protein in Hypophthalmichthys molitrix: silver carp [Henczova 2006]; studied in [Henczova 2008]
Natural substrates and products in Hypophthalmichthys molitrix: 7-ethoxycoumarin + [reduced NADPH-hemoprotein reductase] + O2 -> ? (7-ethoxycoumarin O-deethylation) [Henczova 2006]; 7-ethoxyresorufin + [reduced NADPH-hemoprotein reductase] + O2 -> ? (7-ethoxyresorufin O-deethylation) [Henczova 2006]; aminopyrine + [reduced NADPH-hemoprotein reductase] + O2 -> ? + formaldehyde + [oxidized NADPH-hemoprotein reductase] + H2O (aminopyrene-N-demethylation) [Henczova 2006]
Cofactors in Hypophthalmichthys molitrix: NADPH [Henczova 2006]; cytochrome P450 [Henczova 2008]
Metals and ions in Hypophthalmichthys molitrix: Fe2+ [Henczova 2008]
Activators (+) in Hypophthalmichthys molitrix: Cd2+ (activation of aminopyrene-N-demethylase activity of CYP2B or CYP3A isoenzymes, which is increased 3- to 4-fold) [Henczova 2006]; induction of CYP1A by beta-naphthoflavone [Henczova 2006]
Inhibitors (-) in Hypophthalmichthys molitrix: Cd2+ (strong inhibition of 7-ethoxyresorufin-O-deethylase, EROD, and a lower inhibition of 7-ethoxycoumarin-O-deethylase, ECOD, activity, cadmium causes damage to the protein structure) [Henczova 2006]; Cu2+ (inhibits the enzyme in vitro and inactivate it in vivo, but also induce the enzyme in vivo in the first 24 h, overview) [Henczova 2008]; Pb2+ (inhibits the enzyme in vitro and inactivate it in vivo, but also induce the enzyme in vivo in the first 24 h, overview) [Henczova 2008]
Specific activity in Hypophthalmichthys molitrix: 0.00000002 µmol/min/mg (liver microsomes, 7-ethoxycoumarin-O-deethylase activity, in presence of 0.12 mM Cd2+) [Henczova 2006]; 0.00000004 µmol/min/mg (liver microsomes, aminopyrene-N-demethylation activity, in presence of 0.12 mM Cd2+) [Henczova 2006]; 0.00000007 µmol/min/mg (liver microsomes, 7-ethoxyresorufin-O-deethylase activity, in presence of 0.12 mM Cd2+) [Henczova 2006]; 0.00000257 µmol/min/mg (liver microsomes, 7-ethoxyresorufin-O-deethylase activity, in absence of Cd2+) [Henczova 2006]; 0.0000377 µmol/min/mg (liver microsomes, 7-ethoxycoumarin-O-deethylase activity, in absence of Cd2+) [Henczova 2006]; 0.0002166 µmol/min/mg (liver microsomes, aminopyrene-N-demethylation activity, in absence of Cd2+) [Henczova 2006]
Localisation in Hypophthalmichthys molitrix: microsome [Henczova 2006, Henczova 2008]
Source tissue in Hypophthalmichthys molitrix: liver [Henczova 2006, Henczova 2008]
pH optimum in Hypophthalmichthys molitrix: 7.4 (assay at) [Henczova 2006, Henczova 2008]
Temperature optimum in Hypophthalmichthys molitrix: 30 °C (assay at) [Henczova 2006, Henczova 2008]
Purification in Hypophthalmichthys molitrix: partially by microsome preparation [Henczova 2006]; native enzyme partially by microsome preparation [Henczova 2008]
Names used in Hypophthalmichthys molitrix: 7-ethoxycoumarin-O-deethylase [Henczova 2006]; 7-ethoxyresorufin-O-deethylase [Henczova 2006]; CYP1A [Henczova 2006]; Cyt P450 [Henczova 2006]; cytochrome P450 monooxygenase [Henczova 2006]; ECOD [Henczova 2006]; EROD [Henczova 2006]; liver cytochrome P450-dependent monooxygenase [Henczova 2008]

Protein in Silurus glanis: wels [Henczova 2006]; studied in [Henczova 2008]
Natural substrates and products in Silurus glanis: 7-ethoxycoumarin + [reduced NADPH-hemoprotein reductase] + O2 -> ? (7-ethoxycoumarin O-deethylation) [Henczova 2006]; 7-ethoxyresorufin + [reduced NADPH-hemoprotein reductase] + O2 -> ? (7-ethoxyresorufin O-deethylation) [Henczova 2006]; aminopyrine + [reduced NADPH-hemoprotein reductase] + O2 -> ? + formaldehyde + [oxidized NADPH-hemoprotein reductase] + H2O (aminopyrene-N-demethylation) [Henczova 2006]
Cofactors in Silurus glanis: NADPH [Henczova 2006]; cytochrome P450 [Henczova 2008]
Metals and ions in Silurus glanis: Fe2+ [Henczova 2008]
Activators (+) in Silurus glanis: Cd2+ (activation of aminopyrene-N-demethylase activity of CYP2B or CYP3A isoenzymes, which is increased 3- to 4-fold) [Henczova 2006]; induction of CYP1A by beta-naphthoflavone [Henczova 2006]
Inhibitors (-) in Silurus glanis: Cd2+ (strong inhibition of 7-ethoxyresorufin-O-deethylase, EROD, and a lower inhibition of 7-ethoxycoumarin-O-deethylase, ECOD, activity, cadmium causes damage to the protein structure) [Henczova 2006]; Cu2+ (inhibits the enzyme in vitro and inactivate it in vivo, but also induce the enzyme in vivo in the first 24 h, overview) [Henczova 2008]; Pb2+ (inhibits the enzyme in vitro and inactivate it in vivo, but also induce the enzyme in vivo in the first 24 h, overview) [Henczova 2008]
Specific activity in Silurus glanis: 0.00000003 µmol/min/mg (liver microsomes, 7-ethoxyresorufin-O-deethylase activity, in presence of 0.12 mM Cd2+) [Henczova 2006]; 0.000000034 µmol/min/mg (liver microsomes, 7-ethoxycoumarin-O-deethylase activity, in presence of 0.12 mM Cd2+) [Henczova 2006]; 0.000000037 µmol/min/mg (liver microsomes, aminopyrene-N-demethylation activity, in presence of 0.12 mM Cd2+) [Henczova 2006]; 0.00000381 µmol/min/mg (liver microsomes, 7-ethoxyresorufin-O-deethylase activity, in absence of Cd2+) [Henczova 2006]; 0.00000385 µmol/min/mg (liver microsomes, 7-ethoxycoumarin-O-deethylase activity, in absence of Cd2+) [Henczova 2006]; 0.0000325 µmol/min/mg (liver microsomes, aminopyrene-N-demethylation activity, in absence of Cd2+) [Henczova 2006]
Localisation in Silurus glanis: microsome [Henczova 2006, Henczova 2008]
Source tissue in Silurus glanis: liver [Henczova 2006, Henczova 2008]
pH optimum in Silurus glanis: 7.4 (assay at) [Henczova 2006, Henczova 2008]
Temperature optimum in Silurus glanis: 30 °C (assay at) [Henczova 2006, Henczova 2008]
Purification in Silurus glanis: partially by microsome preparation [Henczova 2006]; native enzyme partially by microsome preparation [Henczova 2008]
Names used in Silurus glanis: 7-ethoxycoumarin-O-deethylase [Henczova 2006]; 7-ethoxyresorufin-O-deethylase [Henczova 2006]; CYP1A [Henczova 2006]; Cyt P450 [Henczova 2006]; cytochrome P450 monooxygenase [Henczova 2006]; ECOD [Henczova 2006]; EROD [Henczova 2006]; liver cytochrome P450-dependent monooxygenase [Henczova 2008]

Protein in Nicotiana tabacum: studied in [Gorinova 2005]; CYP82E3 (Q38Q84), Q38Q85, CYP82E4 (Q38Q86), CYP82E4 (Q38Q87) (CYP82E3 (Q38Q84): CYP82E3; Q38Q85: CYP82E2; CYP82E4 (Q38Q86): CYP82E4v1; CYP82E4 (Q38Q87): CYP82E4v2; three CYP82E isozymes) [Siminszky 2005]
Reaction and mechanism in Nicotiana tabacum: RH + [reduced NADPH-hemoprotein reductase] + O2 = ROH + [oxidized NADPH-hemoprotein reductase] + H2O (reaction mechanism) [Gorinova 2005]
Natural substrates and products in Nicotiana tabacum: chlorotoluron + [reduced NADPH-hemoprotein reductase] + O2 -> ? (a combination of oxidative N-demethylation and hydroxylation of the ring-methyl group) [Gorinova 2005]; the enzyme catalyzes a wide range of reactions in secondary metabolism, overview, the enzyme is important in metabolism of herbicides, overview [Gorinova 2005]; the enzyme demethylates nicotine to nornicotine, nornicotine serves as the precursor in the synthesis of the well characterized carcinogen N'-nitrosonornicotine during the curing and processing of tobacco [Siminszky 2005]
Substrates and products in Nicotiana tabacum: the enzyme demethylates nicotine to nornicotine [Siminszky 2005]
Cofactors in Nicotiana tabacum: FAD [Gorinova 2005]; NADPH [Gorinova 2005]
Metals and ions in Nicotiana tabacum: Fe2+ (heme iron) [Gorinova 2005]
Activators (+) in Nicotiana tabacum: induction of P450 in wounded tissues, all plant P450s depend on NADPH-cytochrome P450 reductase for providing the reducing equivalents needed to activate molecular oxygen, induction of the enzyme by light due to coupling of P450 monooxygenase to photosynthetic electron transfer systems in chloroplasts, overview [Gorinova 2005]
Inhibitors (-) in Nicotiana tabacum: Atrazine (a herbicide) [Gorinova 2005]; chlorotoluron (a herbicide) [Gorinova 2005]; Diuron (a herbicide) [Gorinova 2005]
Localisation in Nicotiana tabacum: microsome (membrane-bound) [Gorinova 2005]; microsome [Siminszky 2005]
Source tissue in Nicotiana tabacum: leaf [Siminszky 2005]
Variants in Nicotiana tabacum: transgenic tobacco plants expressing rat CYP1A1 and its fused enzyme with yeast reductase showed tolerance to the herbicide chlorotoluron, some of them are tolerant to the herbicides diuron and atrazine, the transgenic plants also show increased activity against 7-ethoxycoumarin, overview [Gorinova 2005]; construction of transgenic plants overexpressing the enzyme, analysis of alkaloid spectrum, overview [Siminszky 2005]
Subunits in Nicotiana tabacum: the enzyme is a membrane-bound heme protein, that consists of a protoporphyrin IX and an apoprotein, which confers the substrate specificity [Gorinova 2005]
Cloning in Nicotiana tabacum: CYP82E2, DNA and amino acid sequence determination and analysis, microarray-based strategy to identify genes that are differentially regulated between closely related tobacco lines that accumulate either nicotine, termed nonconverters, or nornicotine, termed converters, as the predominant alkaloid in the cured leaf, expression in Saccharomyces cerevisiae strain WAT11, overexpression in transgenic tobacco plants [Siminszky 2005]; CYP82E3, DNA and amino acid sequence determination and analysis, microarray-based strategy to identify genes that are differentially regulated between closely related tobacco lines that accumulate either nicotine, termed nonconverters, or nornicotine, termed converters, as the predominant alkaloid in the cured leaf, expression in Saccharomyces cerevisiae strain WAT11, overexpression in transgenic tobacco plants [Siminszky 2005]; CYP82E4v1, DNA and amino acid sequence determination and analysis, microarray-based strategy to identify genes that are differentially regulated between closely related tobacco lines that accumulate either nicotine, termed nonconverters, or nornicotine, termed converters, as the predominant alkaloid in the cured leaf, expression in Saccharomyces cerevisiae strain WAT11, overexpression in transgenic tobacco plants [Siminszky 2005]; CYP82E4v2, DNA and amino acid sequence determination and analysis, microarray-based strategy to identify genes that are differentially regulated between closely related tobacco lines that accumulate either nicotine, termed nonconverters, or nornicotine, termed converters, as the predominant alkaloid in the cured leaf, expression in Saccharomyces cerevisiae strain WAT11 [Siminszky 2005]
Application in Nicotiana tabacum: agriculture (cytochrome P450 monooxygenase as a tool for metabolizing of herbicides in plants) [Gorinova 2005]; biotechnology (cytochrome P450 monooxygenase as a tool for metabolizing of herbicides in plants) [Gorinova 2005]
Names used in Nicotiana tabacum: cytochrome P450 monooxygenase [Gorinova 2005, Siminszky 2005]; CYP82E2 [Siminszky 2005]; CYP82E3 [Siminszky 2005]; CYP82E4v1 [Siminszky 2005]; CYP82E4v2 [Siminszky 2005]; the enzyme belongs to the CYP82E2 family [Siminszky 2005]

Protein in Cyprinus carpio: studied in [Henczova 2006, Henczova 2008]
Natural substrates and products in Cyprinus carpio: 7-ethoxycoumarin + [reduced NADPH-hemoprotein reductase] + O2 -> ? (7-ethoxycoumarin O-deethylation) [Henczova 2006]; 7-ethoxyresorufin + [reduced NADPH-hemoprotein reductase] + O2 -> ? (7-ethoxyresorufin O-deethylation) [Henczova 2006]; aminopyrine + [reduced NADPH-hemoprotein reductase] + O2 -> ? + formaldehyde + [oxidized NADPH-hemoprotein reductase] + H2O (aminopyrene-N-demethylation) [Henczova 2006]
Cofactors in Cyprinus carpio: NADPH [Henczova 2006]; cytochrome P450 [Henczova 2008]
Metals and ions in Cyprinus carpio: Fe2+ [Henczova 2008]
Activators (+) in Cyprinus carpio: induction of CYP1A by beta-naphthoflavone [Henczova 2006]
Inhibitors (-) in Cyprinus carpio: Cd2+ (strong inhibition of 7-ethoxyresorufin-O-deethylase, EROD, and a lower inhibition of 7-ethoxycoumarin-O-deethylase, ECOD, activity, cadmium causes damage to the protein structure) [Henczova 2006]; Cu2+ (inhibits the enzyme in vitro and inactivate it in vivo, but also induce the enzyme in vivo in the first 24 h, overview) [Henczova 2008]; Pb2+ (inhibits the enzyme in vitro and inactivate it in vivo, but also induce the enzyme in vivo in the first 24 h, overview) [Henczova 2008]
Specific activity in Cyprinus carpio: 0.00000004 µmol/min/mg (liver microsomes, aminopyrene-N-demethylation activity, in presence of 0.12 mM Cd2+) [Henczova 2006]; 0.000000066 µmol/min/mg (liver microsomes, 7-ethoxyresorufin-O-deethylase activity, in presence of 0.12 mM Cd2+) [Henczova 2006]; 0.00000015 µmol/min/mg (liver microsomes, 7-ethoxycoumarin-O-deethylase activity, in presence of 0.12 mM Cd2+) [Henczova 2006]
Localisation in Cyprinus carpio: microsome [Henczova 2006, Henczova 2008]
Source tissue in Cyprinus carpio: liver [Henczova 2006, Henczova 2008]
pH optimum in Cyprinus carpio: 7.4 (assay at) [Henczova 2006, Henczova 2008]
Temperature optimum in Cyprinus carpio: 30 °C (assay at) [Henczova 2006, Henczova 2008]
Purification in Cyprinus carpio: partially by microsome preparation [Henczova 2006]; native enzyme partially by microsome preparation [Henczova 2008]
Names used in Cyprinus carpio: 7-ethoxycoumarin-O-deethylase [Henczova 2006]; 7-ethoxyresorufin-O-deethylase [Henczova 2006]; CYP1A [Henczova 2006]; Cyt P450 [Henczova 2006]; cytochrome P450 monooxygenase [Henczova 2006]; ECOD [Henczova 2006]; EROD [Henczova 2006]; liver cytochrome P450-dependent monooxygenase [Henczova 2008]

Protein in Rheum rhaponticum: studied in [Page 2009]
Substrates and products in Rheum rhaponticum: anthraquinone-1,5-disulfonic acid + [reduced NADPH-hemoprotein reductase] + O2 -> ? (activity only in roots) [Page 2009]; anthraquinone-1-sulfonic acid + [reduced NADPH-hemoprotein reductase] + O2 -> ? (activity in shoots and roots) [Page 2009]; anthraquinone-2,6-disulfonic acid + [reduced NADPH-hemoprotein reductase] + O2 -> ? (activity in shoots and roots) [Page 2009]; anthraquinone-2-sulfonic acid + [reduced NADPH-hemoprotein reductase] + O2 -> ? (activity in shoots and roots) [Page 2009]; no activity with anthraquinone-1,8-disulfonic acid [Page 2009]
Specific activity in Rheum rhaponticum: 0.0156 µmol/min/mg (shoots, exposed to anthraquinone-1-sulfonic acid) [Page 2009]; 0.0186 µmol/min/mg (shoots, not exposed to anthraquinone-1-sulfonic acid) [Page 2009]; 0.025 µmol/min/mg (roots, not exposed to anthraquinone-1-sulfonic acid) [Page 2009]; 0.027 µmol/min/mg (roots, exposed to anthraquinone-2-sulfonic acid) [Page 2009]; 0.027 µmol/min/mg (roots, not exposed to anthraquinone-2-sulfonic acid) [Page 2009]; 0.028 µmol/min/mg (shoots, exposed to anthraquinone-2-sulfonic acid) [Page 2009]; 0.0288 µmol/min/mg (roots, exposed to anthraquinone-1,5-disulfonic acid) [Page 2009]; 0.029 µmol/min/mg (roots, exposed to anthraquinone-2,6-disulfonic acid) [Page 2009]; 0.032 µmol/min/mg (roots, exposed to anthraquinone-1-sulfonic acid) [Page 2009]; 0.032 µmol/min/mg (shoots, exposed to anthraquinone-2,6-disulfonic acid) [Page 2009]; 0.037 µmol/min/mg (shoots, not exposed to anthraquinone-2-sulfonic acid) [Page 2009]; 0.038 µmol/min/mg (roots, not exposed to anthraquinone-2,6-disulfonic acid) [Page 2009]; 0.038 µmol/min/mg (shoots, not exposed to anthraquinone-2,6-disulfonic acid) [Page 2009]
Localisation in Rheum rhaponticum: microsome [Page 2009]
Source tissue in Rheum rhaponticum: root [Page 2009]; shoot [Page 2009]
Application in Rheum rhaponticum: rhubarb may be the most appropriate plant for the phytotreatment of organic pollutants by cytochrome P450 monooxygenase-catalysed reactions [Page 2009]
Names used in Rheum rhaponticum: cytochrome P450 monooxygenase [Page 2009]

Protein in Roseibium aggregatum: SIAM614_30676 (A0P0F6) [Yin 2014]
Substrates and products in Roseibium aggregatum: (methylsulfanyl)benzene + [reduced NADPH-hemoprotein reductase] + H+ + O2 -> methyl(phenyl)sulfaniumolate + [oxidized NADPH-hemoprotein reductase] + ? [Yin 2014]; 1-chloro-4-(methylsulfanyl)benzene + [reduced NADPH-hemoprotein reductase] + H+ + O2 -> (4-chlorophenyl)(methyl)sulfaniumolate + [oxidized NADPH-hemoprotein reductase] + ? [Yin 2014]; 1-chloro-4-ethenylbenzene + [reduced NADPH-hemoprotein reductase] + H+ + O2 -> (4-chlorophenyl)acetaldehyde + 2-(4-chlorophenyl)oxirane + 2-(4-chlorophenyl)ethan-1-ol + [oxidized NADPH-hemoprotein reductase] + ? [Yin 2014]; 1-methoxy-4-(methylsulfanyl)benzene + [reduced NADPH-hemoprotein reductase] + H+ + O2 -> (4-methoxyphenyl)(methyl)sulfaniumolate + [oxidized NADPH-hemoprotein reductase] + ? [Yin 2014]; 2,3-dihydroindene + [reduced NADPH-hemoprotein reductase] + H+ + O2 -> (1S)-2,3-dihydroinden-1-ol + 2,3-dihydroinden-1-one + [oxidized NADPH-hemoprotein reductase] + ? [Yin 2014]; 4-chlorothioanisole + [reduced NADPH-hemoprotein reductase] + H+ + O2 -> 4-chlorothioanisole sulfoxide + [oxidized NADPH-hemoprotein reductase] + H2O [Yin 2014]; 4-nitroanisole + [reduced NADPH-hemoprotein reductase] + H+ + O2 -> 4-nitrophenol + [oxidized NADPH-hemoprotein reductase] + ? [Yin 2014]; 7-ethoxycoumarin + [reduced NADPH-hemoprotein reductase] + H+ -> coumarin + [oxidized NADPH-hemoprotein reductase] + ? [Yin 2014]; 7-methoxycoumarin + [reduced NADPH-hemoprotein reductase] + H+ -> coumarin + [oxidized NADPH-hemoprotein reductase] + ? [Yin 2014]; cytochrome c + O2 + NADH -> ? + NAD+ + ? [Yin 2014]; ethylbenzene + [reduced NADPH-hemoprotein reductase] + H+ + O2 -> (1S)-1-phenylethan-1-ol + 1-phenylethan-1-one + [oxidized NADPH-hemoprotein reductase] + ? [Yin 2014]; indene + [reduced NADPH-hemoprotein reductase] + H+ + O2 -> (S)-inden-1-ol + 2,3-dihydroinden-1-one + [oxidized NADPH-hemoprotein reductase] + ? [Yin 2014]; versatile catalyst, exhibiting hydroxylation and epoxidation activities as well as O-dealkylation and asymmetric sulfoxidation activities. Alkylbenzenes, aromatic bicyclic molecules, and terpenoids are hydroxylated by Cyp116B4 [Yin 2014]; toluene + [reduced NADPH-hemoprotein reductase] + H+ + O2 -> benzylalcohol + benzaldehyde + [oxidized NADPH-hemoprotein reductase] + ? [Yin 2014]
Cofactors in Roseibium aggregatum: cytochrome P450 [Yin 2014]; FMN [Yin 2014]; NADH (NADPH is preferred over NADH) [Yin 2014]; NADPH (NADPH is preferred over NADH) [Yin 2014]; [2Fe-2S]-center [Yin 2014]
Subunits in Roseibium aggregatum: x * 87000, SDS-PAGE [Yin 2014]
Cloning in Roseibium aggregatum: expression in Escherichia coli [Yin 2014]
Names used in Roseibium aggregatum: CYP116B4 [Yin 2014]; SIAM614_30676 [Yin 2014]

Protein in Apium graveolens: studied in [Page 2009]
Substrates and products in Apium graveolens: anthraquinone-1,5-disulfonic acid + [reduced NADPH-hemoprotein reductase] + O2 -> ? (activity only in roots) [Page 2009]; anthraquinone-1,8-disulfonic acid + [reduced NADPH-hemoprotein reductase] + O2 -> ? (activity only in roots) [Page 2009]; anthraquinone-1-sulfonic acid + [reduced NADPH-hemoprotein reductase] + O2 -> ? (activity in shoots and roots) [Page 2009]; anthraquinone-2,6-disulfonic acid + [reduced NADPH-hemoprotein reductase] + O2 -> ? (activity in shoots and roots) [Page 2009]; anthraquinone-2-sulfonic acid + [reduced NADPH-hemoprotein reductase] + O2 -> ? (activity in shoots and roots) [Page 2009]
Specific activity in Apium graveolens: 0.012 µmol/min/mg (roots, not exposed to anthraquinone-2,6-disulfonic acid) [Page 2009]; 0.012 µmol/min/mg (roots, not exposed to anthraquinone-2-sulfonic acid) [Page 2009]; 0.0156 µmol/min/mg (shoots, not exposed to anthraquinone-1-sulfonic acid) [Page 2009]; 0.021 µmol/min/mg (roots, exposed to anthraquinone-1,5-disulfonic acid) [Page 2009]; 0.021 µmol/min/mg (shoots, exposed to anthraquinone-1-sulfonic acid) [Page 2009]; 0.029 µmol/min/mg (roots, exposed to anthraquinone-1-sulfonic acid) [Page 2009]; 0.031 µmol/min/mg (roots, exposed to anthraquinone-1,8-disulfonic acid) [Page 2009]; 0.031 µmol/min/mg (roots, exposed to anthraquinone-2-sulfonic acid) [Page 2009]; 0.032 µmol/min/mg (shoots, exposed to anthraquinone-2-sulfonic acid) [Page 2009]; 0.037 µmol/min/mg (roots, exposed to anthraquinone-2,6-disulfonic acid) [Page 2009]; 0.039 µmol/min/mg (shoots, exposed to anthraquinone-2,6-disulfonic acid) [Page 2009]; 0.077 µmol/min/mg (shoots, not exposed to anthraquinone-2,6-disulfonic acid) [Page 2009]; 0.083 µmol/min/mg (shoots, not exposed to anthraquinone-2-sulfonic acid) [Page 2009]
Localisation in Apium graveolens: microsome [Page 2009]
Source tissue in Apium graveolens: root [Page 2009]; shoot [Page 2009]
Names used in Apium graveolens: cytochrome P450 monooxygenase [Page 2009]

Protein in Mus musculus: mouse [Lang 1981a, Lang 1981b]; isozyme Cyp4a12 [Nayeem 2010]
Natural substrates and products in Mus musculus: CYP4A enzymes predominantly function as AA omega-hydroxylases, hydroxy metabolites are roduced by the individual CYP isoforms in a regio- and stereoselective manner. CYP isoforms that do not produce 20-hydroxyeicosatetraenoic acid but function predominantly as AA (omega-1)-hydroxylases include CYP1A1, but also act regioselective [Nayeem 2010]
Substrates and products in Mus musculus: aryl hydrocarbons + [reduced NADPH-hemoprotein reductase] + O2 -> ? (e.g. benzo[a]pyrene, ethoxyresuforin, biphenyl, p-nitroanisole, acetanilide, 2-acetylaminofluorene, 2-ethoxycoumarin, estradiol-17beta, testosterone) [Lang 1981a, Lang 1981b]; adrenic acid + [reduced NADPH-hemoprotein reductase] + O2 -> ? (i.e. all-cis-7,10,13,16-docosatetraenoic acid) [Nayeem 2010]; arachidonic acid + [reduced NADPH-hemoprotein reductase] + O2 -> ? [Nayeem 2010]; docosahexaenoic acid + [reduced NADPH-hemoprotein reductase] + O2 -> 22-hydroxydocosahexaenoic acid + [oxidized NADPH-hemoprotein reductase] + H2O [Nayeem 2010]; eicosapentaenoic acid + [reduced NADPH-hemoprotein reductase] + O2 -> 20-hydroxyeicosapentaenoic acid + [oxidized NADPH-hemoprotein reductase] + H2O [Nayeem 2010]; linoleic acid + [reduced NADPH-hemoprotein reductase] + O2 -> (9Z,12Z)-18-hydroxyoctadeca-9,12-dienoic acid + [oxidized NADPH-hemoprotein reductase] + H2O [Nayeem 2010]; the enzyme shows (omega-1)-hydroxylase activity against arachidonic acid, linoleic acid, and especially against eicosapentaenoic acid and docosahexaenoic acid, substrate specificities of isozymes, overview [Nayeem 2010]
Cofactors in Mus musculus: NADPH [Nayeem 2010]
Function in Mus musculus: metabolism (cytochrome P450-dependent metabolism of omega-6 polyunsaturated fatty acids, overview) [Nayeem 2010]
Localisation in Mus musculus: microsome (16 different cytochrome P-450 have been isolated from mouse liver of which each contains numerous different forms of P-450) [Lang 1981a]; microsome [Lang 1981b, Nayeem 2010]
Source tissue in Mus musculus: liver [Lang 1981a, Lang 1981b, Nayeem 2010]; kidney [Nayeem 2010]
Purification in Mus musculus: partial [Lang 1981a]
Names used in Mus musculus: AA omega-hydroxylase [Nayeem 2010]; CYP4F2 [Nayeem 2010]; CYP4F3A [Nayeem 2010]; CYP4F3B [Nayeem 2010]

Protein in Oryza sativa: CYP714D1 (Q5KQH7) (ssp. japonica, wild-type strain ZS97, gene eui or OSJNBa0095J22.13) [Zhu 2006]
Natural substrates and products in Oryza sativa: giberellic acid GA4 + [reduced NADPH-hemoprotein reductase] + O2 -> 16alpha,17-epoxy GA4 + [oxidized NADPH-hemoprotein reductase] + H2O (product: the product is transformed further to 16,17-dihydro-16alpha,17-dihydroxy-GA4 in the plant) [Zhu 2006]; EUI acts as a gibberellic acid inactivating enzyme, in eui mutant plans, the biological activity of GA4 is reduced, expression of Eui is tightly regulated during plant development with the stage-specific eui phenotypes, GA biosynthesis and catabolism pathways, overview, the enzyme negatively regulates gibberellic acid metabolism, mechanism, overview [Zhu 2006]
Substrates and products in Oryza sativa: giberellic acid GA12 + [reduced NADPH-hemoprotein reductase] + O2 -> 16alpha,17-epoxy GA12 + [oxidized NADPH-hemoprotein reductase] + H2O (product: product identification by GC-MS, the epoxid is transformed into 16,17-dihydro-16alpha,17-dihydroxy-GA4 under acidic conditions with acidic acid) [Zhu 2006]; giberellic acid GA4 + [reduced NADPH-hemoprotein reductase] + O2 -> 16alpha,17-epoxy GA4 + [oxidized NADPH-hemoprotein reductase] + H2O (product: product identification by GC-MS, the epoxid is transformed into 16,17-dihydro-16alpha,17-dihydroxy-GA4 under acidic conditions with acidic acid) [Zhu 2006]; giberellic acid GA9 + [reduced NADPH-hemoprotein reductase] + O2 -> 16alpha,17-epoxy GA9 + [oxidized NADPH-hemoprotein reductase] + H2O (product: product identification by GC-MS, the epoxid is transformed into 16,17-dihydro-16alpha,17-dihydroxy-GA4 under acidic conditions with acidic acid) [Zhu 2006]; EUI catalyzes the 16alpha,17-epoxidation of non-13-hydroxylated gibberellic acids with very high activity on giberellic acid GA4, substrate specificity, overview, no activity with the 13-hydroxylated GA1, GA20, and GA53 [Zhu 2006]
Cofactors in Oryza sativa: NADPH [Zhu 2006]
Metals and ions in Oryza sativa: Fe2+ (heme iron) [Zhu 2006]
Localisation in Oryza sativa: endoplasmic reticulum (the EUI protein is anchored on the endoplasmic reticulum towards the cytoplasm) [Zhu 2006]
Source tissue in Oryza sativa: expression of Eui is tightly regulated during plant development with the stagespecific eui phenotypes, overview [Zhu 2006]
Variants in Oryza sativa: construction of the recessive elongated uppermost internode tall mutant, which is morphologically normal until its final internode elongates drastically at the heading stage, the stage-specific developmental effect of the eui mutation is used in the breeding of hybrid rice to improve the performance of heading in male sterile cultivars, the eui mutant accumulates exceptionally large amounts of biologically active gibberellins in the uppermost internode, eui mutant plants and Eui-overexpressing transgenic plants show tall and dwarfed phenotypes, and fail to produce seeds, overview [Zhu 2006]
Cloning in Oryza sativa: gene eui, i.e. elongated uppermost internode, map-based cloning, DNA and amino acid sequence determination and analysis, phylogenetic analysis, expression of EUI in Saccharomyces cerevisiae strain WAT11 microsomes, expression of a chimeric EUIGFP in onion epidermic cells with localization in the cytoplasm on the surface of the endoplamic reticulum [Zhu 2006]
Application in Oryza sativa: biotechnology (EUI and the GA metabolism pathway are useful targets for increasing the agronomic value of crops) [Zhu 2006]
Names used in Oryza sativa: CYP714D1 [Zhu 2006]; cytochrome P450 monooxygenase [Zhu 2006]; EUI [Zhu 2006]; GA 16a,17-epoxidase [Zhu 2006]; GA-deactivating enzyme [Zhu 2006]; EUI Is a member of the CYP714 family [Zhu 2006]; Os05g0482400 protein [Zhu 2006]

References:
[Lang 1981a] Lang, M.A.; Nebert, D.W. Structural gene products of the Ah locus. Evidence for many unique P-450-mediated monooxygenase activities reconstituted from 3-methylcholanthrene-treated C57BL/6N mouse liver microsomes (1981), J. Biol. Chem., 256, 12058-12067.
[Lang 1981b] Lang, M.A.; Gielen, J.E.; Nebert, D.W. Genetic evidence for many unique liver microsomal P-450-mediated monooxygenase activities in heterogeneic stock mice (1981), J. Biol. Chem., 256, 12068-12075.
[Henczova 2006] Henczova, M.; Deer, A.K.; Komlosi, V.; Mink, J. Detection of toxic effects of Cd(2+) on different fish species via liver cytochrome P450-dependent monooxygenase activities and FTIR spectroscopy (2006), Anal. Bioanal. Chem., 385, 652-659.
[Gorinova 2005] Gorinova, N.; Nedkovska, M.; Atanassov, A. Cytochrome P450 monooxygenase as a tool for metabolizing of herbicides in plants (2005), Biotechnol. Biotechnol. Equip., 19, 105-115.
[Zhu 2006] Zhu, Y.; Nomura, T.; Xu, Y.; Zhang, Y.; Peng, Y.; Mao, B.; Hanada, A.; Zhou, H.; Wang, R.; Li, P.; Zhu, X.; Mander, L.N.; Kamiya, Y.; Yamaguchi, S.; He, Z. Elongated uppermost internode encodes a cytochrome P450 monooxygenase that epoxidizes gibberellins in a novel deactivation reaction in rice (2006), Plant Cell, 18, 442-456.
[Siminszky 2005] Siminszky, B.; Gavilano, L.; Bowen, S.W.; Dewey, R.E. Conversion of nicotine to nornicotine in Nicotiana tabacum is mediated by CYP82E4, a cytochrome P450 monooxygenase (2005), Proc. Natl. Acad. Sci. USA, 102, 14919-14924.
[Henczova 2008] Henczova, M.; Deer, A.K.; Filla, A.; Komlosi, V.; Mink, J. Effects of Cu(2+) and Pb(2+) on different fish species: liver cytochrome P450-dependent monooxygenase activities and FTIR spectra (2008), Comp. Biochem. Physiol. C, 148, 53-60.
[Page 2009] Page, V.; Schwitzguebel, J.P. Metabolism of sulphonated anthraquinones in rhubarb, maize and celery: the role of cytochromes P450 and peroxidases (2009), Plant Cell Rep., 28, 1725-1735.
[Nayeem 2010] Nayeem, M.A.; Zeldin, D.C.; Boegehold, M.A.; Morisseau, C.; Marowsky, A.; Ponnoth, D.S.; Roush, K.P.; Falck, J.R. Modulation by salt intake of the vascular response mediated through adenosine A(2A) receptor: role of CYP epoxygenase and soluble epoxide hydrolase (2010), Am. J. Physiol. Regul. Integr. Comp. Physiol., 299, R325-R333.
[Yin 2014] Yin, Y.; Yu, H.; Luan, Z.; Li, R.; Ouyang, P.; Liu, J.; Xu, J. Unusually broad substrate profile of self-sufficient Cytochrome P450 monooxygenase CYP116B4 from Labrenzia aggregata (2014), ChemBioChem, 15, 2443-2449 .
[Lau 2019] Lau, I.; Feyereisen, R.; Nelson, D.; Bell, S. Analysis and preliminary characterisation of the cytochrome P450 monooxygenases from Frankia sp. EuI1c (Frankia inefficax sp.) (2019), Arch. Biochem. Biophys., 669, 11-21 .